IMP biosynthesis via de novo pathway in Listeria innocua serovar 6a (strain ATCC BAA-680 / CLIP 11262)

Class: Purine metabolism

Sub-pathway: 5-amino-1-(5-phospho-D-ribosyl)imidazole from N(2)-formyl-N(1)-(5-phospho-D-ribosyl)glycinamide
Step 1 of 2: Phosphoribosylformylglycinamidine synthase subunit PurL, gene purL (lin1881), UniProt Q92AN9, EC 6.3.5.3
  N(2)-formyl-N(1)-(5-phospho-beta-D-ribosyl)glycinamide + L-glutamine + ATP + H2O = 2-formamido-N(1)-(5-O-phospho-beta-D-ribosyl)acetamidine + L-glutamate + ADP + phosphate + H(+) [RHEA:17129]
  Location: Cytoplasm
  Function: Part of the phosphoribosylformylglycinamidine synthase complex involved in the purines biosynthetic pathway. Catalyzes the ATP-dependent conversion of formylglycinamide ribonucleotide (FGAR) and glutamine to yield formylglycinamidine ribonucleotide (FGAM) and glutamate. The FGAM synthase complex is composed of three subunits. PurQ produces an ammonia molecule by converting glutamine to glutamate. PurL transfers the ammonia molecule to FGAR to form FGAM in an ATP-dependent manner. PurS interacts with PurQ and PurL and is thought to assist in the transfer of the ammonia molecule from PurQ to PurL.
  Evidence for the pathway: by sequence model
Step 1 of 2: Phosphoribosylformylglycinamidine synthase subunit PurQ, gene purQ (lin1882), UniProt Q92AN8, EC 6.3.5.3, 3.5.1.2
  N(2)-formyl-N(1)-(5-phospho-beta-D-ribosyl)glycinamide + L-glutamine + ATP + H2O = 2-formamido-N(1)-(5-O-phospho-beta-D-ribosyl)acetamidine + L-glutamate + ADP + phosphate + H(+) [RHEA:17129]
  L-glutamine + H2O = L-glutamate + NH4(+) [RHEA:15889]
  Location: Cytoplasm
  Evidence for the pathway: by sequence model
Step 2 of 2: Phosphoribosylformylglycinamidine cyclo-ligase, gene purM (lin1879), UniProt Q92AP1, EC 6.3.3.1
  2-formamido-N(1)-(5-O-phospho-beta-D-ribosyl)acetamidine + ATP = 5-amino-1-(5-phospho-beta-D-ribosyl)imidazole + ADP + phosphate + H(+) [RHEA:23032]
  Location: Cytoplasm
  Evidence for the pathway: by sequence model

Sub-pathway: 5-amino-1-(5-phospho-D-ribosyl)imidazole-4-carboxamide from 5-amino-1-(5-phospho-D-ribosyl)imidazole-4-carboxylate
Step 1 of 2: Phosphoribosylaminoimidazole-succinocarboxamide synthase, gene purC (lin1884), UniProt Q92AN6, EC 6.3.2.6
  5-amino-1-(5-phospho-D-ribosyl)imidazole-4-carboxylate + L-aspartate + ATP = (2S)-2-[5-amino-1-(5-phospho-beta-D-ribosyl)imidazole-4-carboxamido]succinate + ADP + phosphate + 2 H(+) [RHEA:22628]
  Evidence for the pathway: by sequence model

Sub-pathway: 5-formamido-1-(5-phospho-D-ribosyl)imidazole-4-carboxamide from 5-amino-1-(5-phospho-D-ribosyl)imidazole-4-carboxamide (10-formyl THF route)
Step 1 of 1: Bifunctional purine biosynthesis protein PurH, gene purH (lin1877), UniProt Q92AP3, EC 2.1.2.3, 3.5.4.10
  (6R)-10-formyltetrahydrofolate + 5-amino-1-(5-phospho-beta-D-ribosyl)imidazole-4-carboxamide = 5-formamido-1-(5-phospho-D-ribosyl)imidazole-4-carboxamide + (6S)-5,6,7,8-tetrahydrofolate [RHEA:22192]
  IMP + H2O = 5-formamido-1-(5-phospho-D-ribosyl)imidazole-4-carboxamide [RHEA:18445]
  Evidence for the pathway: by sequence model

Sub-pathway: IMP from 5-formamido-1-(5-phospho-D-ribosyl)imidazole-4-carboxamide
Step 1 of 1: Bifunctional purine biosynthesis protein PurH, gene purH (lin1877), UniProt Q92AP3, EC 2.1.2.3, 3.5.4.10
  (6R)-10-formyltetrahydrofolate + 5-amino-1-(5-phospho-beta-D-ribosyl)imidazole-4-carboxamide = 5-formamido-1-(5-phospho-D-ribosyl)imidazole-4-carboxamide + (6S)-5,6,7,8-tetrahydrofolate [RHEA:22192]
  IMP + H2O = 5-formamido-1-(5-phospho-D-ribosyl)imidazole-4-carboxamide [RHEA:18445]
  Evidence for the pathway: by sequence model

Sub-pathway: N(1)-(5-phospho-D-ribosyl)glycinamide from 5-phospho-alpha-D-ribose 1-diphosphate
Step 2 of 2: Phosphoribosylamine--glycine ligase, gene purD (lin1876), UniProt Q92AP4, EC 6.3.4.13
  5-phospho-beta-D-ribosylamine + glycine + ATP = N(1)-(5-phospho-beta-D-ribosyl)glycinamide + ADP + phosphate + H(+) [RHEA:17453]
  Cofactors: Mg(2+), Mn(2+)
  Evidence for the pathway: by sequence model
